EC 1.1.1.127: 2-dehydro-3-deoxy-D-gluconate 5-dehydrogenase

Other names: 2-keto-3-deoxy-D-gluconate dehydrogenase; 2-keto-3-deoxygluconate dehydrogenase
Class: Oxidoreductases (EC 1.-.-.-) > Acting on the CH-OH group of donors (EC 1.1.-.-) > With NAD(+) or NADP(+) as acceptor (EC 1.1.1.-)
Reaction catalysed:
- 2-dehydro-3-deoxy-D-gluconate + NAD(+) = 3-deoxy-D-glycero-2,5-hexodiulosonate + NADH + H(+)
Rhea reactions: 2-dehydro-3-deoxy-D-gluconate + NAD(+) = 3-deoxy-D-glycero-2,5-hexodiulosonate + NADH + H(+) (RHEA:24232)
Comments:
- The enzyme from Pseudomonas acts equally well on NAD(+) or NADP(+), while those from Erwinia chrysanthemi and Escherichia coli are more specific for NAD(+).
Pathways recorded on its proteins:
- Glycan metabolism; pectin degradation; 2-dehydro-3-deoxy-D-gluconate from pectin (2)

Swiss-Prot proteins (5 in 5 organisms):
- Bacillus subtilis (strain 168): kduD (P50842)
- Dickeya dadantii (strain 3937) (Erwinia chrysanthemi (strain 3937)): kduD (Q05528)
- Escherichia coli (strain K12): kduD (P37769)
- Formosa agariphila (strain DSM 15362 / KCTC 12365 / LMG 23005 / KMM 3901 / M-2Alg 35-1): kduD (T2KLZ8)
- Pseudoalteromonas atlantica (strain T6c / ATCC BAA-1087): Patl_2552 (Q15SS0)
